ELOVL2: a novel tumor suppressor attenuating tamoxifen resistance in breast cancer
ELOVL2: a novel tumor suppressor attenuating tamoxifen resistance in breast cancer. Dawoon Jeong, et al. Am J Cancer Res. 2021;11(6):2568-2589. PMC8263635, F11

Schematic illustration of the regulatory pathway by ELOVL2. The uptake ratio of Tam across plasma membrane in MCF-7/TamR cells is similar to that in the parental MCF-7 cells. ERa and ELOVL2 crosstalk to regulate each other. ELOVL2 blocks the PI3K/AKT/mTOR pathway via inhibiting THEM4 and PI3K. In TamR cancer, ELOVL2 is downregulated by hypermethylation, resulting in loss of inactivation of AKT and also downstream genes such as CREB and mTOR, or activation of downstream genes such as BMF, eventually leading to Tam resistance and increased cell proliferation.

Possible Homo sapiens genes, matched automatically to the figure's text: FTO, ERG, TGFB1, BMF, PDK1, ELOVL2, THEM4, MLST8, ELOVL5, TAM
